Candidate Homo sapiens genes, from OCR of the figure and alias matching: ATM, ATR, HGD

Caption: Graphical representation of stress signal-mediated dysregulation of p53 expression during progression from colitis to cancer. Various endogenous or exogenous stress signals are detected, which are transmitted by proteins in different signaling pathways within the cell leading to activation or inhibition of p53. Inflammation and aging are associated with decreased expression and/or activity of p53 in cells or tissues, resulting in impairment or inactivation of the p53 pathway and stress response. DNA damage is associated with increased expression and/or activity of p53 due to extensive ROS stimulation in the tissue. LGD, Low-grade dysplasia; HGD, High-grade dysplasia; ARF, Alternate reading frame; ATM, Ataxia telangiectasia mutant; ATR, Ataxia telangiectasia related; CHK, Checkpoint; ROS, Reactive oxygen species; NF-κB, Nuclear factor-κB
Paper: ERCC4: a potential regulatory factor in inflammatory bowel disease and inflammation-associated colorectal cancer. Runjie Shi, et al. Front Endocrinol (Lausanne). 2024;15(NA). PMC10954797, F2
Pathway figure: Graphical representation of stress signal-mediated dysregulation of p53 expression during progression from colitis to cancer
